# guanosine 5'-monophosphate(2-)
Type: small molecule
Organism: Homo sapiens
Identifier: CHEBI:58115

Curated causal relations that act on it:
1. HPRT1 (Hypoxanthine-guanine phosphoribosyltransferase) up-regulates the quantity of guanosine 5'-monophosphate(2-) (small molecule) by chemical modification.
  Evidence (PMID 10338013; Homo sapiens): Hypoxanthine phosphoribosyltransferase @HGPRTase; EC 2.4.2.8; hypoxanthine pyrophosphate phosphoribosyltransferase# is a purine salvage enzyme that catalyzes the reversible transfer of the 5-phosphoribosyl group between a-d-5-phosphoribosyl-1- pyrophosphate ~PRPP! and a purine base ~hypoxanthine or guanine! to form a purine nucleotide @inosine monophosphate ~IMP! or guanosine monophosphate ~GMP!#.
2. 5-phospho-α-D-ribose 1-diphosphate (small molecule) up-regulates the quantity of guanosine 5'-monophosphate(2-) (small molecule) as its precursor.
  Evidence (PMID 10338013; Homo sapiens): Hypoxanthine phosphoribosyltransferase @HGPRTase; EC 2.4.2.8; hypoxanthine pyrophosphate phosphoribosyltransferase# is a purine salvage enzyme that catalyzes the reversible transfer of the 5-phosphoribosyl group between a-d-5-phosphoribosyl-1- pyrophosphate ~PRPP! and a purine base ~hypoxanthine or guanine! to form a purine nucleotide @inosine monophosphate ~IMP! or guanosine monophosphate ~GMP!#.
3. guanine (small molecule) up-regulates the quantity of guanosine 5'-monophosphate(2-) (small molecule) as its precursor.
  Evidence (PMID 10338013; Homo sapiens): Hypoxanthine phosphoribosyltransferase @HGPRTase; EC 2.4.2.8; hypoxanthine pyrophosphate phosphoribosyltransferase# is a purine salvage enzyme that catalyzes the reversible transfer of the 5-phosphoribosyl group between a-d-5-phosphoribosyl-1- pyrophosphate ~PRPP! and a purine base ~hypoxanthine or guanine! to form a purine nucleotide @inosine monophosphate ~IMP! or guanosine monophosphate ~GMP!#.
4. GMPR (GMP reductase 1) down-regulates the quantity of guanosine 5'-monophosphate(2-) (small molecule) by chemical modification.
  Evidence (PMID 33369428; Homo sapiens): The human GMPR enzyme maintains the intracellular balance between the adenine and guanine nucleotide pools. The chemical reaction of this enzyme proceeds by deamination and hydride transfer steps. In deamination, the thiol group of Cys186 reacts on C2 of 5GP to form an intermediate E-XMP. In the second step, nicotinamide moves adjacent to C2 of E-XMP to allow hydride ion transfer, resulting in the production of inosine-5′-monophosphate (IMP) (Figure S4).